The Epithelial Na+ Channel (ENaC) Family (TC 1.A.6)
===================================================

Transporter Classification Database family. Class 1: Channels/Pores; subclass 1.A: α-Type Channels. Superfamily: ENaC/P2X Superfamily.

Epithelial sodium channels facilitate Na⁺ reabsorption across the apical membranes of epithelia in the distal nephron, respiratory and reproductive tracts and exocrine glands, and hence they have a role in fluid volume homeostasis, osmolarity and arterial blood pressure regulation (Enuka et al. 2012). Acid-sensing ion channels are broadly distributed in the nervous system where they contribute to sensory processes (Schuhmacher et al. 2015). ENaC family members are from animals with no recognizable homologues in other eukaryotes or bacteria. The vertebrate ENaC proteins from epithelial cells cluster tightly together on the phylogenetic tree; voltage-insensitive ENaC homologues are also found in the brain. The many sequenced C. elegans proteins, including the worm degenerins, are distantly related to the vertebrate proteins as well as to each other. At least some of these proteins form part of a mechano-transducing complex for touch sensitivity, but others function in chemosensory transduction pathways (Ben-Shahar, 2011). D. melanogaster also has many ENaC family paralogues, some closely related to each other, others very distant in sequence. Other members of the ENaC family, the acid-sensing and/or mechanosensory ion channels, ASIC1-4, are homo- or hetero-oligomeric neuronal Zn2+ and H+-gated, mechanosensitive channels that mediate pain sensation in response to tissue acidosis. Two extracellular histidines (his-162 and his-339) potentiate Zn2+ activation while another (his-72) mediates pH sensitivity (Baron et al., 2001). ASIC1-4 also mediate light touch sensation and are excited by hair movement. The homologous Helix aspersa (FMRF-amide)-activated Na+ channel is the first peptide neurotransmitter-gated ionotropic receptor to be sequenced. Salty taste is mediated by an ENaC channel in the fungiform papillae in the dorsal epithelium of the anterior tongue. Activation of acid-sensing ion channel 1a (ASIC1a) occurs in response to surface trafficking (Chai et al., 2010). The stress response protein, SERP1, regulates ENaC biogenesis (Faria et al., 2012). Potassium activates mTORC2-dependent SGK1 phosphorylation to stimulate ENaC (Saha et al. 2023). The epithelial sodium channel is a drug target (Lemmens-Gruber and Tzotzos 2023). The optimization of electrochemical immunosensors can be used to detect epithelial sodium channel as a biomarker of hypertension (Lestari et al. 2023). 6-Iodoamiloride is an amiloride analog, a potent inhibitor of ASICs (Finol-Urdaneta et al. 2023). The intricate interplay between proteases and ENaC emphasizs the significance of proteolytic activation in maintaining sodium and fluid balance in both health and disease (Aufy et al. 2023).

Epithelial Na+ channel (ENaC)/degenerin family members are involved in mechanosensation, blood pressure control, pain sensation, and the expression of fear. They display a form of desensitization (Roy et al. 2013). Members all exhibit the same apparent topology, each with N- and C-termini on the inside of the cell, two amphipathic transmembrane spanning segments, M1 and M2, and a large extracellular loop (Saugstad et al. 2004). The extracellular domains contain numerous highly conserved cysteine residues. They are proposed to serve a receptor function. Welsh et al. (2002) presented three models whereby members of the ENaC family sense mechanostimulation. Their preferred model involves tethering the channel protein to extracellular matrix proteins such as collagens and/or intracellular cystoskeletal proteins such as α- and β-tubulins. Carnally et al., 2008 have presented evidence, based on an X-ray crystal structure, that ASIC1a assembles as a heterotrimer. Carattino (2011) has reviewed the structural mechanisms underlying the functions of epithelial sodium channel/acid-sensing ion channels. Opening of the ion conductive pathway involves coordinated rotation of the second transmembrane-spanning domains (Tolino et al., 2011). The second TMS modulates channel gating in response to shear stress (Abi-Antoun et al., 2011). ASIC- and ENaC-types of Na+ channels exhibit different conformational changes (Hanukoglu 2016). The ion selectivity filter has been discussed (Hanukoglu 2016). Interactions between the epithelial sodium channel gamma-subunit and claudin-8 modulates paracellular sodium permeability in the renal collecting duct (Sassi et al. 2020). Reactive species generated by heme impair alveolar epithelial sodium channel function in acute respiratory distress syndrome (Aggarwal et al. 2020). DEG/ENaC/ASIC channels vary in their sensitivities to anti-hypertensive and non-steroidal anti-inflammatory drugs (Fechner et al. 2021). Epithelial sodium channels exhibit sodium self-inhibition (Lawong et al. 2023).

Mammalian ENaC is important for the maintenance of Na+ balance and the regulation of blood pressure. Three homologous ENaC subunits, α, β and γ, have been shown to assemble to form the highly Na+-selective channel. Only the dehydrated form of Na+ (or Li+) is transported. The stoichiometry of the three subunits is αβγ in a heterotrimeric architecture, and they form a triangular pyramid-shaped funnel (Edelheit et al. 2014). A structural model has been proposed in which the properties of the channel are conferred by the second TMS together with the preceding hydrophobic region that may loop into the membrane as do the P-regions of VIC family members. The selectivity filter of the epithelial Na+ channel α-subunit is at least in part determined by residues Ser580 to Ser592 following the second TMS. Residues conferring cation selectivity are in both M2 and the preceding loop. Negatively charged residues in M2 of the mammalian α-subunit are important, as two substitutions, αE595C and αD602C confer K+ permeability (Sheng et al., 2001b). ASICs, proton-gated cation channels, contribute to fast synaptic transmission and have roles in fear conditioning and nociception. Apart from activation at low pH, ASIC1a also undergoes several types of desensitization, including acute desensitization, which terminates activation; steady-state desensitization, which occurs at sub-activating proton concentrations and limits subsequent activation; and tachyphylaxis, which results in a progressive decrease in response during a series of activations (Holm et al. 2024).

The C-terminus of each ENaC subunit contains a PPXY motif which when mutated or deleted in either the β- or γ-ENaC subunit leads to Liddle's syndrome, a human autosomal dominant form of hypertension. In this disease, the mutation induces abnormally high levels of channel expression due to a loss of interaction with the inhibitory Nedd4 protein. Nedd4 regulates the activity of the epithelial Na+ channel in normal people but not in those suffering from Liddle's syndrome. Multiple WW domains in Nedd4 mediate the interaction with all three subunits of ENaC, α, β and γ, and WW domains 2-4 are most important for this interaction (Snyder et al., 2001). Cys palmitoylation of the β subunit modulates gating of the epithelial sodium channel (Mueller et al., 2010). Bile acids, especially tauro-deoxycholic acid (t-DCA), modify the function of the acid-sensing ion channel ASIC1a and other members of the epithelial sodium channel (ENaC)/degenerin (DEG) ion channel family (Ilyaskin et al. 2019). Polyunsaturated fatty acids (PUFAs) and their analogs modulate the activities of diverse ion channels, and these lipids potentiate acid-sensing ion channels (ASICs), leading to increased activity (Bandarupalli et al. 2024). Functional expression of the proton sensors ASIC1a, TMEM206, and OGR1 together with BKCa channels is associated with cell volume changes and cell death under strongly acidic conditions (Pissas et al. 2024).

Cystic fibrosis (CF) lung disease is caused by the loss of function of the cystic fibrosis transmembrane conductance regulator (CFTR) combined with hyperactivation of the epithelial sodium channel (ENaC). In the lung, ENaC is responsible for movement of sodium. Hyperactivation of ENaC, which creates an osmotic gradient that pulls fluid out of the airway, contributes to reduced airway hydration, causing mucus dehydration, decreased mucociliary clearance, and recurrent acute bacterial infections. ENaC represents a therapeutic target to treat patients with CF independently of their underlying CFTR mutation. SPX-101, a peptide resulting from proteolytic digestion of SPLUNC1 (Q9NP55; 256 aas) binds selectively to ENaC and promotes internalization of the α-, β-, and γ-subunits. Removing ENaC from the membrane with SPX-101 causes a significant decrease in amiloride-sensitive current, promting survial of CF patients (Scott et al. 2017).

Acid-sensing ion channels (ASICs) have been implicated in perception of pain, ischaemic stroke, mechanosensation, learning and memory. They are implicated in touch, pain, digestive function, baroreception, blood volume control and hearing (Chen and Wong 2013). Jasti et al. (2007) reported the low-pH crystal structure of a chicken ASIC1 deletion mutant at 1.9 Å resolution. Each subunit of the chalice-shaped homotrimer is composed of short amino and carboxy termini, and two transmembrane helices. A bound chloride ion is present. A disulphide-rich, multidomain extracellular region is enriched in acidic residues with carboxyl-carboxylate pairs, suggesting that at least one carboxyl group bears a proton. Electrophysiological studies on aspartate-to-asparagine mutants confirmed that these carboxyl-carboxylate pairs participate in proton sensing. Between the acidic residues and the transmembrane pore lies a disulphide-rich 'thumb' domain poised to couple the binding of protons to the opening of the ion channel. The results demonstrated that proton activation involves long-range conformational changes. The Akt and Sgk protein kinases are components of an insulin signaling pathway that increases Na+ absorption by up-regulating membrane expression of ENaC via a regulatory system that involves inhibition of Nedd4-2 (Lee et al., 2007).

Gonzales et al. (2009) presented the structure of a functional acid-sensing ion channel in a desensitized state at 3 Å resolution, the location and composition of the approximately 8 Å thick desensitization gate, and the trigonal antiprism coordination of caesium ions bound in the extracellular vestibule. Comparison of the acid-sensing ion channel structure with the ATP-gated P2X(4) receptor revealed similarity in pore architecture and aqueous vestibules, suggesting that there are unanticipated yet common structural and mechanistic principles (Gonzales et al., 2009). ENaCs have been used to form solid-state nanopores with diameters in the range of 150-200 nm and a thickness <1 micron which could serve as a platform to enhance the throughput of ion-channel characterization using Black Lipid Membranes (Khan et al. 2016). Acid-sensing ion channels (ASICs) are weakly sodium selective (sodium:potassium ratio approximately 10:1), while ENaCs show a high preference for sodium over potassium (>500:1). The pre-TMS1 and TMS1 regions of mASIC1a channels are major determinants of ion selectivity (Sheikh et al. 2021).

The activity of the epithelial sodium channel (ENaC) is modulated by multiple external factors, including proteases, cations, anions and shear stress. The resolved crystal structure of acid-sensing ion channel 1 (ASIC1), and mutagenesis studies suggest that the large extracellular region is involved in recognizing external signals that regulate channel gating. The thumb domain in the extracellular region of ASIC1 has a cylinder-like structure with a loop at its base that is in proximity to the tract connecting the extracellular region to the transmembrane domains. This loop has been proposed to have a role in transmitting proton-induced conformational changes within the extracellular region to the gate. Shi et al. (2011) examined whether loops at the base of the thumb domains within ENaC subunits have a similar role in transmitting conformational changes induced by external Na+ and shear stress. Mutations at selected sites within this loop in each of the subunits altered channel responses to both external Na+ and shear stress. The most robust changes were observed at the site adjacent to a conserved Tyr residue. In the context of channels that have a low open probability due to retention of an inhibitory tract, mutations in the loop activated channels in a subunit-specific manner. This loop may have a role in modulating channel gating in response to external stimuli, consistent with the hypothesis that external signals trigger movements within the extracellular regions of ENaC subunits that are transmitted to the channel gate (Shi et al., 2011).

As noted above, epithelial sodium channels (ENaC) consist of three homologous subunits. Channels composed solely of alpha and beta subunits (αβ-channels) exhibit a very high open probability (Po) and reduced sensitivity to amiloride, in contrast to channels composed of alpha and gamma subunits or of all three subunits (i.e., αγ- and αβγ-channels). A mutant channel comprised of alpha and beta subunits, and a chimeric gamma subunit where the region immediately preceding (beta12 and wrist) and encompassing the second transmembrane domain (TMS2) has been replaced with the corresponding region of the beta subunit (gamma-betaTMS2) and showed characteristics reminiscent of αβ-channels, including a reduced potency of amiloride block and a loss of Na+ self-inhibition (reflecting an increased Po) (Shi and Kleyman 2013). Substitutions at key pore-lining residues of the γβ-TMS2 chimera enhanced the Na+ self-inhibition response, whereas key γ-subunit substitutions reduced the response. Furthermore, multiple sites within the TMS2 domain of the γ-subunit were required to confer high amiloride potency. Thus, pore-lining residues in the γ-subunit are important for proper channel gating and its interaction with amiloride.

Acid-sensing ion channels (ASICs) are cation selective proton-gated channels expressed in neurons that participate in diverse physiological processes including nociception, synaptic plasticity, learning, and memory. ASIC subunits contain intracellular N- and C- termini, two transmembrane domains that constitute the pore and a large extracellular loop with defined domains termed the finger, beta-ball, thumb, palm, and knuckle. Krauson and Carattino 2016 examined the contribution of the finger, beta-ball and thumb domains to activation and desensitization. The beta-ball and thumb domains reside apart in the resting state, but they become closer to each other in response to extracellular acidification. The thumb domain probably moves upon continuous exposure to an acidic extracellular milieu assisting with the closing of the pore during channel desensitization.

The ENaC Family has been reviewed by Hanukoglu and Hanukoglu 2016. ENaC dependent reabsorption of Na in kidney tubules regulates extracellular fluid (ECF) volume and blood pressure by modulating osmolarity. In multi-ciliated cells, ENaC is located in cilia and plays an essential role in the regulation of epithelial surface liquid volume necessary for cilial transport of mucus and gametes in the respiratory and reproductive tracts, respectively. The subunits that form ENaC (named as alpha, beta, gamma and delta, encoded by genes SCNN1A, SCNN1B, SCNN1G, and SCNN1D) are in the ENaC/Degenerin superfamily. The earliest appearance of ENaC orthologs is in the genomes of the most ancient vertebrate taxon, Cyclostomata (jawless vertebrates) including lampreys, followed by earliest representatives of Gnathostomata (jawed vertebrates) including cartilaginous sharks. Among Euteleostomi (bony vertebrates), Actinopterygii (ray finned-fishes) branch has lost ENaC genes. Yet, most animals in the Sarcopterygii (lobe-finned fish) branch including Tetrapoda, amphibians and amniotes (lizards, crocodiles, birds, and mammals), have four ENaC paralogs (Hanukoglu and Hanukoglu 2016).

ENaC subunits are subject to numerous posttranslational modifications, including glycosylation, protease activation, disulfide bond formation and palmitoylation, each of which modulates channel function. For example, glycan addition is regulated by sodium and affects protease activation at the cell surface, protein trafficking, sodium-dependent regulation, and sodium transport. Glycosylation of the alpha subunit also determines whether a chaperone, Lhs1/GRP170, selects the protein for endoplasmic reticulum-associated degradation. Recognition by this chaperone is blocked by assembly of the ENaC transmembrane domains. In contrast, cytosolic lysines are acetylated in the early secretory pathway, which inhibits ubiquitination and endocytosis at the cell surface (Buck and Brodsky 2018).

ENaC exhibits a very high selectivity for Na+ over other cations, including K+, and this selectivity greatly exceeds that of the closely related acid-sensing channels (ASICs). Yang and Palmer 2018 assessed the roles of two regions of the ENaC transmembrane pore in the determination of cation selectivity. Mutations of conserved amino acids with acidic side chains near the cytoplasmic end of the pore diminish macroscopic currents but do not decrease the selectivity of the channel for Na+ versus K+. In the WT channel, voltage-dependent block of Na+ currents by K+ or guanidinium+, neither of which have detectable conductance, suggested that these ions permeate only approximately 20% of the transmembrane electric field. The site of K+ block appears to be nearer the extracellular end of the pore, close to a putative selectivity filter, but.while this region affects the Li:Na selectivity, the high Na:K selectivity was maintained. Yang and Palmer 2018 concluded that a different part of the pore constitutes the selectivity filter in ENaC versus ASIC.

ENaC regulates Na+ and water homeostasis. These heterotrimeric channels harbor protease-sensitive domains critical for gating. Noreng et al. 2018 presented the structure of human ENaC in the uncleaved state as determined by single-particle cryo-EM. The ion channel is composed of a large extracellular domain and a narrow transmembrane domain. ENaC assembles with a 1:1:1 stoichiometry of alpha:beta:gamma subunits arranged in a counter-clockwise manner. The shape of each subunit is reminiscent of a hand with key gating domains of a 'finger' and a 'thumb'. Wedged between these domains is the protease-sensitive inhibitory domain poised to regulate conformational changes of the 'finger' and 'thumb'.

Despite the sequence homology between acid-sensing ion channels (ASICs) and epithelial sodium channel (ENaCs), these channels display very different functional characteristics. Whereas ASICs are gated by protons and show a relatively low degree of selectivity for sodium over potassium, ENaCs are constitutively active and display a remarkably high degree of sodium selectivity. Differences in the transmembrane domains of these ion channels help explain some of their distinct functional properties (Kasimova et al. 2019). Enhanced glycolysis causes extracellular acidification and activates acid-sensing ion channel 1a in hypoxic pulmonary hypertension (Tuineau et al. 2024). Novel ENaC inhibitors for direct delivery to the airways via inhalation have been developed. These ENaC inhibitors have the pyrazine core of first-generation inhibitors replaced with a pyrrolopyrazine. Aiming for high retention at the surface of the lung following inhalation, optimisation of this template focused on significantly increasing polarity to minimize passive cellular permeability. The resulting optimized clinical candidate ETD001 demonstrated potent inhibition of ENaC (59 nM) prolonged retention in the airways of rats (13 % of the delivered dose retained after 6h) following intratracheal administration and a potent and long-acting effect in a sheep model of mucociliary clearance following inhalation (ED100 (4-6h) = 9 μg/kg). ETD001 entered a phase II study in CF patients in July 2024 (Danahay et al. 2025).

The generalized transport reaction for Na+ channels is:

Na+ (out) Na+ (in).

That for the degenerins is:

Cation (out) cation (in).